Organism: Homo sapiens

Regulation collected from pathway and interaction resources:
VPS4A (Vacuolar protein sorting-associated protein 4A) activates [this gene product] [SIGNOR; PMID 30989108]
Signalling regulators without a cited paper, each activates [this gene product]: PTK2B [Wang]
Binding partners, no direction known: CHMP2A [DIP, HINT, HPRD, IntAct, Lit-BM-17; PMID 19525971, 16730941, 23051622, 36604498, 17159328]; CHMP2B [HINT, HPRD, Lit-BM-17; PMID 16730941, 23051622]; [this gene product] [HINT, HPRD, Lit-BM-17; PMID 16730941, 16740483, 17146056, 19525971]; CHMP4B [HINT, HPRD, IntAct, Lit-BM-17; PMID 14505570, 16730941, 23051622, 26496610]; IGFBP7 [HPRD, Lit-BM-17; PMID 11549700]; SMAD1 [HPRD, SPIKE; PMID 15231748, 16189514]; SMAD5 [HPRD, SPIKE; PMID 15231748, 16189514]; STAMBP [BioGRID, DIP, HINT, HPRD, HuRI, IntAct, Lit-BM-17, SPIKE; PMID 18395747, 17146056, 21827950, 16730941, 16760479, 17159328, 17261583, 17711858, 19615732, 29997244, 33961781, 25416956, 31515488, 32296183, 16431367, 26186194]

Intercellular roles and location: intracellular

Target: CHMP3
Identifier: Q9Y3E7
Protein name: Charged multivesicular body protein 3